# luteolin-7-O-glucuronide 2''-O-glucuronosyltransferase
EC 2.4.1.190
Class: Transferases > Glycosyltransferases > Hexosyltransferases
Systematic name: UDP-alpha-D-glucuronate:luteolin-7-O-beta-D-glucuronide 2''-O-glucuronosyltransferase (configuration-inverting)
Also called: uridine diphosphoglucuronate-luteolin 7-O-glucuronide glucuronosyltransferase; LMT; UDP-glucuronate:luteolin 7-O-glucuronide-glucuronosyltransferase; UDP-glucuronate:luteolin-7-O-beta-D-glucuronide 2''-O-glucuronosyltransferase

Reaction
* UDP-alpha-D-glucuronate + luteolin 7-O-beta-D-glucuronide = UDP + luteolin 7-O-[beta-D-glucuronosyl-(1->2)-beta-D-glucuronide]

Reactions in KEGG
* Luteolin 7-O-glucuronide + UDP-glucuronate <=> Luteolin 7-O-[beta-D-glucuronosyl-(1->2)-beta-D-glucuronide] + UDP (R06827)

Substrates
* UDP-alpha-D-glucuronate; luteolin 7-O-beta-D-glucuronide

Products
* UDP; luteolin 7-O-[beta-D-glucuronosyl-(1->2)-beta-D-glucuronide]

Pathways
* Flavone and flavonol biosynthesis (map00944)

Comment
* The enzyme participates in the biosynthesis of luteolin triglucuronide, the major flavone found in the photosynthetically-active mesophyll of the primary leaves of Secale cereale (rye).

History
* EC 2.4.1.190 created 1992

References
* Schulz et al. 3 specific UDP-glucuronate-flavone-glucuronosyl-transferases from primary leaves of Secale cereale. Phytochemistry 27:1261-1267 (1988)
* Anhalt S and Weissenbock G. Subcellular localization of luteolin glucuronides and related enzymes in rye mesophyll. Planta 187:83-8 (1992) PMID:24177970
